NRF2-mediated oxidative stress response pathway
Forty-eight hours of unloading and 24 h of reloading lead to changes in global gene expression patterns related to ubiquitination and oxidative stress in humans. Kimberly A. Reich, et al. J Appl Physiol (1985). 2010 Nov;109(5):1404-1415. PMC3774122, F2

Differential gene expression in the NRF2-mediated oxidative stress response pathway. This drawing illustrates the transcripts differentially expressed (relative to baseline) at 48 h UL and 24 h RL. Gene symbols are listed in proximity to the pathway component to which they belong and are grouped by condition (i.e., RL and UL). ↑, gene expression upregulation; ↓, gene expression downregulation; bZIP, basic leucine zipper; c-fos, cellular FBJ murine osteosarcoma viral oncogene homolog; CREB, cAMP responsive element binding protein; DNAJ, DnaJ (Hsp40) homolog; ERK, extracellular regulated kinase; FTL, ferritin; GCLC, glutamate-cysteine ligase, catalytic subunit; GST, glutathione S-transferase; HMOX, heme oxygenase; HSP, heat shock protein; JNK, c-Jun NH2-terminal kinase; KEAP, kelch-like ECH-associated protein; KRAS, Kirsten rat sarcoma viral oncogene homolog; MAF, v-maf musculoaponeurotic fibrosarcoma oncogene homolog; MAFF, v-maf musculoaponeurotic fibrosarcoma homolog F; NRF, NF-E2-related factor; p38MAPK, p38 mitogen-activated protein kinases, PKC, protein kinase C; PRKCI, protein kinase C, iota; SOD, superoxide dismutase; SQSTM, sequestosome; VCP, valosin-containing protein; ROS, reactive oxygen species. Created using Pathway Builder (Protein Lounge, San Diego, CA).

Automatic matches of the figure's words to Homo sapiens gene names (unchecked): PRKCI, VCP, HMOX1, GCLC, FTL, SOD2, DNAJC11, DNAJC19
